Text mining of the figure suggests these Homo sapiens genes: TP63, PTEN, GSK3B, CTNNB1
Text mining of the figure suggests these Mus musculus genes: Pten, Gsk3b, Ctnnb1

Caption: Schematic drawing of the signaling pathway
Paper: Uncarboxylated osteocalcin alleviates the inhibitory effect of high glucose on osteogenic differentiation of mouse bone marrow–derived mesenchymal stem cells by regulating TP63. Fangzi Gong, et al. BMC Mol Cell Biol. 2021;22:24. PMC8080387, F5
Pathway figure: Uncarboxylated osteocalcin alleviates the inhibitory effect of high glucose on osteogenic differentiation of mouse bone marrow–derived mesenchymal stem cells by regulating TP63
